Gluconeogenesis in Salinispora tropica (strain ATCC BAA-916 / DSM 44818 / JCM 13857 / NBRC 105044 / CNB-440)

Class: Carbohydrate biosynthesis

Member: Phosphoenolpyruvate carboxykinase [GTP], gene pckG (Strop_0861), UniProt A4X388, EC 4.1.1.32
  oxaloacetate + GTP = phosphoenolpyruvate + GDP + CO2 [RHEA:10388]
  Cofactors: Mn(2+)
  Location: Cytoplasm
  Evidence for the pathway: by sequence model
